Organism: Saccharomyces cerevisiae S288C
EC: 6.3.2.5
Copies in the complex: 12

Reactions catalysed
D-4'-Phosphopantothenate + Cytidine triphosphate + L-Cysteine => Cytidine monophosphate + Pyrophosphate + Hydrogen Ion + 4'-Phosphopantothenoylcysteine
4'-Phosphopantothenoylcysteine + Hydrogen Ion => Carbon dioxide + 4'-phosphopantetheine

Function
Catalyzes the first step in the biosynthesis of coenzyme A from vitamin B5, where cysteine is conjugated to 4'-phosphopantothenate to form 4-phosphopantothenoylcysteine.

Enzyme or complex:  fused 4'-phosphopantothenoylcysteine decarboxylase and phosphopantothenoylcysteine synthetase (phosphopantothenate-cysteine ligase, CAB2, UniProt P40506)